Pathway figure: Raf>MEK>ERK and PI3K>Akt pathways on caspase 9 phosphorylation and the induction of drug resistance
Paper: Targeting the RAF/MEK/ERK, PI3K/AKT and P53 pathways in hematopoietic drug resistance. James A. McCubrey, et al. Adv Enzyme Regul. ;47:64-103. PMC2696319, Fig. 15
Candidate Homo sapiens genes, from OCR of the figure and alias matching: CASP14, CASP9, CASP10, MAPK3, CASP12, MAPK1, CASP8, CASP7, CASP5, AKT2, CASP6, CASP3, CASP1, CASP2, MCL1, AKT1, AKT3, CASP4

Caption: Effects of Raf>MEK>ERK and PI3K>Akt pathways on caspase 9 phosphorylation and the induction of drug resistance. The Raf>MEK>ERK pathway phosphorylates caspase 9 which prevents activation of caspase 3. The ability of Akt to phosphorylate caspase 9 is controversial as the Akt consensus phosphorylation site is present in mouse but not human caspase 9. Increased phosphorylation of caspase 9 by ERK in FL/Doxo cells could result in less caspase 9 activation, less caspase 3 activation and less Mcl-1 cleavage which could result in the prevention of apoptosis and contribute to drug resistance.
